# CATSPER3+CATSPERB
Organism: Homo sapiens

Ligands in cell-cell communication lists:
1. Progesterone (made or released through HSD3B1): listed by CellChatDB v2, CellPhoneDB v5; Progesterone signalling; non-protein signaling; Signaling by Progesterone; ligand-receptor
2. HSD3B1 (3 beta-hydroxysteroid dehydrogenase/Delta 5-->4-isomerase type 1): listed by OmniPath ligrecextra